Selenocysteine synthesis

Organism: Homo sapiens
Source: Reactome R-HSA-2408557; GO: L-selenocysteine biosynthetic process (GO:0016260)

Selenocysteine, the 21st genetically encoded amino acid, is the major form of the antioxidant trace element selenium in the human body. In eukaryotes and archaea its synthesis proceeds through a phosphorylated intermediate in a tRNA-dependent fashion. The final step of selenocysteine formation is catalyzed by O-phosphoseryl-tRNA:selenocysteinyl-tRNA synthase (SEPSECS) that converts phosphoseryl-tRNA(Sec) to selenocysteinyl-tRNA(Sec).
PMID: 19747061, 18252769, 20623998

Part of: Selenoamino acid metabolism

Steps in order:

Step 1. SEPHS2 phosphorylates H2Se to form SELP
Inputs: H2O + ATP + HSe(-)
Outputs: AMP + Pi + 2 H+ + SELP
Compartment: cytosol
Catalysed by: SEPHS2, selenide, water dikinase activity (EC 2.7.9.3)
Selenoproteins are proteins that incorporate the nonstandard amino acid selenocysteine (Sec) in response to the UGA codon. Sec is synthesised in several steps from hydrogen selenide (H2Se), an intermediate formed from dietary sources of selenium. In the first step, cytosolic selenide water dikinase 2 (SEPHS2 aka SPS2) mediates the phosphorylation of H2Se using ATP as the phosphate donor, forming selenophosphate (SELP) (Tamura et al. 2004).
Where:
  HSe(-) = selanide
  SELP = selenophosphate
PMID: 15534230
Follows, from another pathway: Sec is reduced to H2Se by PXLP-K259-SCLY dimer (in Metabolism of ingested SeMet, Sec, MeSec into H2Se); MeSeH is hydrolysed to H2Se by methylselenol demethylase (in Metabolism of ingested SeMet, Sec, MeSec into H2Se); SeO3(2-) is reduced to H2Se by TXNRD1 (in Metabolism of ingested H2SeO4 and H2SeO3 into H2Se); GSSeH condenses with GSH to form H2Se and GSSG (in Metabolism of ingested H2SeO4 and H2SeO3 into H2Se)
Leads to: step 2

Step 2. Sep-tRNA(Sec) is converted to Sec-tRNA(Sec) by PXLP-K284-SEPSECS tetramer
Inputs: Sep-tRNA(Sec) + H2O + SELP
Outputs: Sec-tRNA(Sec) + 2 Pi
Compartment: cytosol
Catalysed by: PXLP-K284-SEPSECS tetramer, O-phosphoseryl-tRNA(Sec) selenium transferase activity (EC 2.9.1.2)
O-phosphoseryl-tRNA(Sec) selenium transferase (SEPSECS) tetramer catalyses the transformation of phosphoserine (Sep) into selenocysteine (Sec) by using selenophosphate (SELP) as a selenium donor to convert the phosphoserylated transfer RNA (tRNA) for Sec (Sep-tRNASec) into Sec-tRNASec (Palioura et al. 2009, Yuan et al. 2006).
Where:
  PXLP-K284-SEPSECS tetramer = complex of 4 PXLP-K284-SEPSECS
  PXLP-K284-SEPSECS: with N6-pyridoxal phosphate-L-lysine at 284
PMID: 19608919, 17142313
Leads to: step 3

Step 3. Sec-tRNA(Sec) binds to EEFSEC:GTP
Inputs: Sec-tRNA(Sec) + EEFSEC:GTP
Outputs: Sec-tRNA(Sec):EEFSEC:GTP
Compartment: cytosol
Catalysed by: EEFSEC:GTP, tRNA binding
The final product, selenocysteinyl transfer RNA (tRNA) for Sec (Sec-tRNASec) binds to selenocysteine-specific elongation factor (EEFSEC) aka SelB complexed with GTP. This complex is now ready to be delivered to the 80S ribosome. This reaction is inferred from the equivalent reaction in mouse.
Where:
  EEFSEC:GTP = complex of GTP, EEFSEC
  Sec-tRNA(Sec):EEFSEC:GTP = complex of Sec-tRNA(Sec), GTP, EEFSEC
PMID: 10970870, 11265756
Leads to: step 4

Step 4. Sec-tRNA(Sec):EEFSEC:GTP binds to 80S Ribosome
Inputs: SECISBP2 + Sec-tRNA(Sec):EEFSEC:GTP + 80S:Met-tRNAi:mRNA
Outputs: 80S:Met-tRNAi:mRNA:SECISBP2:Sec-tRNA(Sec):EEFSEC:GTP
Compartment: cytosol
Catalysed by: SECISBP2, selenocysteine insertion sequence binding
The complex consisting of selenocysteinyl (Sec) transfer RNA (tRNA) for Sec (Sec-tRNASec), selenocysteine-specific elongation factor (EEFSEC) aka SelB, selenocysteine insertion sequence-binding protein 2 (SECISBP2) aka SBP2 and GTP interacts with the 80S ribosomal protein complex (80S:Met-tRNAi:mRNA). This reaction is inferred from events occurring in rats.
Where:
  80S:Met-tRNAi:mRNA = complex of Met-tRNAi, messenger RNA, 80S ribosome
  80S ribosome = complex of 60S ribosomal complex, 40S ribosomal complex
  60S ribosomal complex = complex of RPL29, RPL10A, RPL38, RPL27, RPL23, 5S rRNA (V00589), RPL37, RPL8, RPL34, RPL7, 28S rRNA (M11167), 5.8S rRNA (J01866), RPL3,RPL3L, RPL12, RPL18A, RPL17, RPL14, RPL19, RPL31, RPL24, RPL10,RPL10L, RPL35A, RPL11, RPL9, RPL21, RPL7A, RPL36, RPL6, RPL27A(2-148), RPL32, RPLP1, RPL26,RPL26L1, RPL13A, RPL36A,RPL36AL, RPL23A, RPL5, RPL28, RPL40 (UBA52), RPL18, RPL35, RPL15, RPL37A, RPL4, RPL22,RPL22L1, RPL13, RPL30, RPL41, RPLP0, RPLP2, RPL39,RPL39L
  RPL3,RPL3L = any of RPL3, RPL3L
  RPL10,RPL10L = any of RPL10, RPL10L
  RPL26,RPL26L1 = any of RPL26, RPL26L1
  RPL36A,RPL36AL = any of RPL36A, RPL36AL
  RPL22,RPL22L1 = any of RPL22, RPL22L1
  RPL39,RPL39L = any of RPL39, RPL39L
  40S ribosomal complex = complex of RPS13, RPS14, RPS7, RPS3, RPS20, RPS29, RPS18, RPS26, RPS19, RPS8, RPS12, RPS27A(77-156), RPS15A, RPS21, RPS28, FAU, RPS24, RPS6, RPS25, RPS4X,RPS4Y1,RPS4Y2, RPS9, RPS23, RPS5, RPS17, RPS16, RPS3A, RPS27,RPS27L, 18S rRNA (X03205), RPS15, RPSA, RPS11, RPS10, RPS2(1-293)
  RPS4X,RPS4Y1,RPS4Y2 = any of RPS4X, RPS4Y1, RPS4Y2
  RPS27,RPS27L = any of RPS27, RPS27L
  80S:Met-tRNAi:mRNA:SECISBP2:Sec-tRNA(Sec):EEFSEC:GTP = complex of SECISBP2, Sec-tRNA(Sec):EEFSEC:GTP, 80S:Met-tRNAi:mRNA
PMID: 15821744
Leads to: step 5

Step 5. 80S:Met-tRNAi:mRNA:SECISBP2:Sec-tRNA(Sec):EEFSEC:GTP is hydrolysed to 80S:Met-tRNAi:mRNA:SECISBP2:Sec and EEFSEC:GDP by EEFSEC
Inputs: 80S:Met-tRNAi:mRNA:SECISBP2:Sec-tRNA(Sec):EEFSEC:GTP + H2O
Outputs: EEFSEC:GDP + Pi + 80S:Met-tRNAi:mRNA:SECISBP2:Sec + tRNA(Sec)
Compartment: cytosol
Catalysed by: 80S:Met-tRNAi:mRNA:SECISBP2:Sec-tRNA(Sec):EEFSEC:GTP, GTPase activity (active unit: EEFSEC) (EC 3.6.5.-)
The complex consisting of selenocysteinyl (Sec) transfer RNA (tRNA) for Sec (Sec-tRNASec), selenocysteine-specific elongation factor (EEFSEC) aka SelB, selenocysteine insertion sequence-binding protein 2 (SECISBP2) aka SBP2 and GTP interacts with the 80S ribosomal protein complex (80S:Met-tRNAi:mRNA). This triggers the hydrolysis of GTP (to GDP) by EEFSEC and delivery of Sec-tRNASec to the ribosomal A site. Before the Sec residue is inserted into the nascent polypeptide chain, EEFSEC:GDP is released. This reaction is inferred from events occurring in rats.
Where:
  EEFSEC:GDP = complex of EEFSEC, GDP
  80S:Met-tRNAi:mRNA:SECISBP2:Sec = complex of SECISBP2, 80S:Met-tRNAi:mRNA, Sec
  Sec = L-selenocysteine zwitterion
PMID: 15821744
Leads to: step 6

Step 6. tRNA(Sec) is serylated to Ser-tRNA(Sec) by SARS dimer
Inputs: Ser + ATP + tRNA(Sec)
Outputs: AMP + Ser-tRNA(Sec) + PPi + H+
Compartment: cytosol
Catalysed by: SARS dimer, selenocysteine-tRNA ligase activity
The synthetic cycle of selenocysteine (Sec) synthesis starts with misacylation (serylation) of the cognate transfer RNA (tRNA) for Sec, tRNASec, with serine (Ser) by Serine--tRNA ligase (SARS) homodimer. The structural homology of tRNASec and tRNASer enables SARS to form Ser-tRNASec (Vincent et al. 1997, Amberg et al. 1996, Heckl et al. 1998).
Where:
  Ser = L-serine zwitterion
  SARS dimer = complex of 2 SARS (SARS1)
PMID: 8890909, 9637248, 9431993
Leads to: step 7

Step 7. Ser-tRNA(Sec) is phosphorylated to Sep-tRNA(Sec) by PSTK
Inputs: Ser-tRNA(Sec) + ATP
Outputs: Sep-tRNA(Sec) + ADP
Compartment: cytosol
Catalysed by: PSTK:Mg2+, seryl-selenocysteinyl-tRNA kinase activity
L-seryl-tRNA(Sec) kinase (PSTK) phosphorylates the serylated transfer RNA (tRNA) for Sec (Ser-tRNASec) to form Sep-tRNASec in the presence of ATP and Mg2+. PSTK exhibits a strict selectivity for Ser-tRNASec. It does not phosphorylate free Ser or Ser attached to its cognate tRNASer. This reaction involving PSTK is inferred from the equivalent reaction in mouse.
Where:
  PSTK:Mg2+ = complex of Mg2+, PSTK
PMID: 15317934
Leads to: step 2

Genes (98): EEFSEC, FAU, J01866, M11167, PSTK, RPL10, RPL10A, RPL10L, RPL11, RPL12, RPL13, RPL13A, RPL14, RPL15, RPL17, RPL18, RPL18A, RPL19, RPL21, RPL22, RPL22L1, RPL23, RPL23A, RPL24, RPL26, RPL26L1, RPL27, RPL27A, RPL28, RPL29, RPL3, RPL30, RPL31, RPL32, RPL34, RPL35, RPL35A, RPL36, RPL36A, RPL36AL, RPL37, RPL37A, RPL38, RPL39, RPL39L, RPL3L, RPL4, RPL41, RPL5, RPL6, RPL7, RPL7A, RPL8, RPL9, RPLP0, RPLP1, RPLP2, RPS10, RPS11, RPS12, RPS13, RPS14, RPS15, RPS15A, RPS16, RPS17, RPS18, RPS19, RPS2, RPS20, RPS21, RPS23, RPS24, RPS25, RPS26, RPS27, RPS27A, RPS27L, RPS28, RPS29, RPS3, RPS3A, RPS4X, RPS4Y1, RPS4Y2, RPS5, RPS6, RPS7, RPS8, RPS9, RPSA, SARS1, SECISBP2, SEPHS2, SEPSECS, UBA52, V00589, X03205